15,15'-dihydroxy-beta-carotene (cpd24337) in ModelSEED biochemistry

formula C40H58O2, charge 0, mass 570.0; SMILES CC1=C(/C=C/C(C)=C/C=C/C(C)=C/C(O)C(O)/C=C(C)/C=C/C=C(C)/C=C/C2=C(C)CCCC2(C)C)C(C)(C)CCC1; InChIKey LAMXZCLZRAUDED-WDJSDFAOSA-N

KEGG C20332; MetaCyc CPD-14387

Formed in:
- H2O + beta-carotene 15,15' epoxide <=> 15,15'-dihydroxy-beta-carotene (rxn23662)
Consumed in:
- Acceptor + 15,15'-dihydroxy-beta-carotene <=> 2 Retinal + Donor-H2 (rxn23663)
- A + 15,15'-dihydroxy-beta-carotene <=> 2 Retinal + AH2 (rxn39997)